Hebp2 (MGI:MGI:1860084)
Organism: Mus musculus
Type: Gene Ontology causal activity model

Other statements:
- Hebp2 (located in cytoplasm) [PMID 10640688]